Automatic matches of the figure's words to Homo sapiens gene names (unchecked): TYR

Caption: Biosynthesis pathway and general structures of betalains (reproduced from []).
Paper: Beetroot, A Remarkable Vegetable: Its Nitrate and Phytochemical Contents Can be Adjusted in Novel Formulations to Benefit Health and Support Cardiovascular Disease Therapies. Diego dos S. Baião, et al. Antioxidants (Basel). 2020 Oct;9(10):960. PMC7600128, F1
Pathway figure: Biosynthesis pathway and general structures of betalains (reproduced from )
